L-methionine biosynthesis via salvage pathway in Pseudomonas savastanoi pv. phaseolicola (strain 1448A / Race 6) (Pseudomonas syringae pv. phaseolicola (strain 1448A / Race 6))

Class: Amino-acid biosynthesis

Sub-pathway: L-methionine from S-methyl-5-thio-alpha-D-ribose 1-phosphate
Step 1 of 6: Methylthioribose-1-phosphate isomerase, gene mtnA (PSPPH_3668), UniProt Q48FM6, EC 5.3.1.23
  5-(methylsulfanyl)-alpha-D-ribose 1-phosphate = 5-(methylsulfanyl)-D-ribulose 1-phosphate [RHEA:19989]
  Function: Catalyzes the interconversion of methylthioribose-1-phosphate (MTR-1-P) into methylthioribulose-1-phosphate (MTRu-1-P).
  Evidence for the pathway: by sequence model
Step 2 of 6: Methylthioribulose-1-phosphate dehydratase, gene mtnB (PSPPH_1814), UniProt Q48KM8, EC 4.2.1.109
  5-(methylsulfanyl)-D-ribulose 1-phosphate = 5-methylsulfanyl-2,3-dioxopentyl phosphate + H2O [RHEA:15549]
  Cofactors: Zn(2+)
  Evidence for the pathway: by sequence model
Step 3 of 6: Enolase-phosphatase E1, gene mtnC (PSPPH_1816), UniProt Q48KM6, EC 3.1.3.77
  5-methylsulfanyl-2,3-dioxopentyl phosphate + H2O = 1,2-dihydroxy-5-(methylsulfanyl)pent-1-en-3-one + phosphate [RHEA:21700]
  Cofactors: Mg(2+)
  Function: Bifunctional enzyme that catalyzes the enolization of 2,3-diketo-5-methylthiopentyl-1-phosphate (DK-MTP-1-P) into the intermediate 2-hydroxy-3-keto-5-methylthiopentenyl-1-phosphate (HK-MTPenyl-1-P), which is then dephosphorylated to form the acireductone 1,2-dihydroxy-3-keto-5-methylthiopentene (DHK-MTPene).
  Evidence for the pathway: by sequence model
Step 4 of 6: Enolase-phosphatase E1, gene mtnC (PSPPH_1816), UniProt Q48KM6, EC 3.1.3.77
  5-methylsulfanyl-2,3-dioxopentyl phosphate + H2O = 1,2-dihydroxy-5-(methylsulfanyl)pent-1-en-3-one + phosphate [RHEA:21700]
  Cofactors: Mg(2+)
  Evidence for the pathway: by sequence model
Step 5 of 6: Acireductone dioxygenase, gene mtnD (PSPPH_1815), UniProt Q48KM7, EC 1.13.11.54, 1.13.11.53
  1,2-dihydroxy-5-(methylsulfanyl)pent-1-en-3-one + O2 = 3-(methylsulfanyl)propanoate + CO + formate + 2 H(+) [RHEA:14161]
  1,2-dihydroxy-5-(methylsulfanyl)pent-1-en-3-one + O2 = 4-methylsulfanyl-2-oxobutanoate + formate + 2 H(+) [RHEA:24504]
  Cofactors: Fe(2+), Ni(2+)
  Function: Catalyzes 2 different reactions between oxygen and the acireductone 1,2-dihydroxy-3-keto-5-methylthiopentene (DHK-MTPene) depending upon the metal bound in the active site. Fe-containing acireductone dioxygenase (Fe-ARD) produces formate and 2-keto-4-methylthiobutyrate (KMTB), the alpha-ketoacid precursor of methionine in the methionine recycle pathway. Ni-containing acireductone dioxygenase (Ni-ARD) produces methylthiopropionate, carbon monoxide and formate, and does not lie on the methionine recycle pathway.
  Evidence for the pathway: by sequence model
